nuclear factor of activated T-cells, cytoplasmic 3
KEGG ortholog K17333
Symbol: NFATC3, NFAT4

## Pathways
* MAPK signaling pathway (map04010)
* Calcium signaling pathway (map04020)
* cGMP-PKG signaling pathway (map04022)
* Efferocytosis (map04148)
* Cellular senescence (map04218)
* Wnt signaling pathway (map04310)
* Axon guidance (map04360)
* C-type lectin receptor signaling pathway (map04625)
* Th1 and Th2 cell differentiation (map04658)
* Th17 cell differentiation (map04659)
* T cell receptor signaling pathway (map04660)
* B cell receptor signaling pathway (map04662)
* Oxytocin signaling pathway (map04921)
* Yersinia infection (map05135)
* Hepatitis B (map05161)
* Human cytomegalovirus infection (map05163)
* Human T-cell leukemia virus 1 infection (map05166)
* Kaposi sarcoma-associated herpesvirus infection (map05167)
* Human immunodeficiency virus 1 infection (map05170)
* PD-L1 expression and PD-1 checkpoint pathway in cancer (map05235)
* Lipid and atherosclerosis (map05417)

## Functional classification
* KEGG Orthology (KO) > Brite Hierarchies > Protein families: genetic information processing > Transcription factors
* Transcription factors > Eukaryotic type > beta-Scaffold factors with minor groove contacts > RHR (Rel homology region) NF-AT

## Genes in model organisms
* Homo sapiens (human): NFATC3
* Mus musculus (house mouse): Nfatc3
* Rattus norvegicus (rat): Nfatc3
* Danio rerio (zebrafish): nfatc3a, nfatc3b

## References
* Hoey T et al. Isolation of two new members of the NF-AT gene family and functional characterization of the NF-AT proteins. Immunity 2:461-72 (1995) PMID:7749981
